Pathway figure: Regulation/function of IL-17 secreting cells during candidiasis
Paper: Regulation of host-microbe interactions at oral mucosal barriers by type 17 immunity. Sarah L. Gaffen, et al. Sci Immunol. ;5(43):eaau4594. PMC7068849, F4
Possible Homo sapiens genes, matched automatically to the figure's text: IL1B, CARD9, APC
Possible Mus musculus genes, matched automatically to the figure's text: Il1b, Card9, Apc

Caption: C. albicans is a dimorphic commensal fungus that colonizes the human oral cavity. In health, this organism is found mainly in an avirulent yeast form, and triggers little or no immune activity in the oral mucosa. Upon conversion to a hyphal state, C. albicans exposes β-glucans in the cell wall that activate the Dectin-1/CARD9 pathway in APCs. APCs consequently secrete Th17-skewing cytokines such as IL-1, IL-6, and IL-23, driving IL-17 production from antigen-specific Th17 cells. Hyphae also secrete the peptide candidalysin, which damages oral epithelial cells and triggers secretion of DAMPs such as IL-1 and IL-36. These signals activate innate IL-17-producing cells. IL-17 binds to its receptor on oral epithelial cells and induces antimicrobial effectors, including CXC chemokines and G-CSF that promote a neutrophil response and β-defensins that have direct fungicidal activity.
